One subsystem of Model Exported from COBRA Toolbox (BioModels BIOMD0000001089), a genome-scale metabolic model of an unnamed organism: 901 reactions and 418 genes (part 3 of 5).

reaction | equation | compartment | EC | gene rule | PMID
L Cysteine hydrogen sulfide lyase deaminating pyruvate forming | H2O + L-Cysteine → H+ + NH3 + Pyruvate + H2S | cytosol | 4.1.99.1, 4.4.1.1, 4.4.1.28 | peg3_40 or peg3_19 or peg3_1391 | -
O4 succinyl L homoserine hydrogen sulfide S 3 amino 3 carboxypropyltransferase | H2S + O-Succinyl-L-homoserine → Homocysteine + Succinate | cytosol | 2.5.1.-, 2.5.1.48 | peg3_1386 | -
5 Methyltetrahydropteroyltri L glutamate L homocysteine S methyltransferase | Homocysteine + 5-Methyltetrahydropteroyltri-L-glutamate ⇌ Tetrahydropteroyltri-L-glutamate + L-Methionine | cytosol | 2.1.1.14 | peg3_1381 | -
ATP L methionine S adenosyltransferase | H2O + ATP + L-Methionine → PPi + H+ + Phosphate + S-Adenosyl-L-methionine | cytosol | 2.5.1.6 | peg3_471 | -
S Adenosyl L methionine tRNA uridine 3 3 amino 3 carboxypropyltransferase | S-Adenosyl-L-methionine + tRNA uridine ⇌ 2 H+ + 5-Methylthioadenosine + tRNA 3-(3-amino-3-carboxypropyl)-uridine | cytosol | 2.5.1.25 | peg3_446 | -
Methyltransferase | H+ + S-Adenosyl-homocysteine + 5-Methyltetrahydropteroyltri-L-glutamate ⇌ S-Adenosyl-L-methionine + Tetrahydropteroyltri-L-glutamate | cytosol | 2.1.1.- | peg3_1381 | -
rxn07312 | S-Adenosyl-L-methionine + Cycloartenol ⇌ H+ + S-Adenosyl-homocysteine + 24-Methylenecycloartanol | cytosol | 2.1.1.41 | peg3_275 or peg3_757 | -
S-Adenosyl-L-homocysteine homocysteinylribohydrolase | H2O + S-Adenosyl-homocysteine ⇌ S-Ribosylhomocysteine + Adenine | cytosol | 3.2.2.9 | peg3_991 and peg3_991 | -
Adenosine ribohydrolase | H2O + Adenosine ⇌ Adenine + D-Ribose | cytosol | 3.2.2.1, 3.2.2.7, 3.2.2.8 | peg3_1440 or peg3_895 | -
Xanthosine ribohydrolase | H2O + Xanthosine ⇌ D-Ribose + XAN | cytosol | 3.2.2.1, 3.2.2.8 | peg3_895 or peg3_1440 | -
Guanosine ribohydrolase | H2O + Guanosine ⇌ D-Ribose + Guanine | cytosol | 3.2.2.1, 3.2.2.8 | peg3_1440 or peg3_895 | -
GMP diphosphate 5 phospho alpha D ribosyltransferase | PRPP + Guanine → PPi + H+ + GMP | cytosol | 2.4.2.22, 2.4.2.7, 2.4.2.8 | peg3_233 or peg3_810 | -
guanylate kinase (GMP:dATP) | H+ + dATP + GMP ⇌ GDP + dADP | cytosol | - | peg3_1307 or peg3_1190 | -
ATP dAMP phosphotransferase | H+ + ATP + dAMP ⇌ ADP + dADP | cytosol | 2.7.4.11, 2.7.4.3 | peg3_1526 | -
ATP dADP phosphotransferase | ATP + dADP ⇌ ADP + dATP | cytosol | 2.7.4.6 | peg3_412 | -
XMP:pyrophosphate phosphoribosyltransferase | PRPP + XAN → PPi + H+ + XMP | cytosol | 2.4.2.22, 2.4.2.8 | peg3_810 or peg3_233 or peg3_1608 | -
AMP diphosphate phospho D ribosyltransferase | PRPP + Adenine → PPi + H+ + AMP | cytosol | 2.4.2.7, 2.4.2.8 | peg3_1569 or peg3_293 | -
S ribosylhomocysteine lyase | S-Ribosylhomocysteine → Homocysteine + 4-5-dihydroxy-2-3-pentanedione | cytosol | 4.4.1.21 | peg3_1389 | -
S Adenosyl L methionine 5 7 4 trihydroxyflavone 4 O methyltransferase | S-Adenosyl-L-methionine + Apigenin ⇌ H+ + S-Adenosyl-homocysteine + Acacetin | cytosol | 2.1.1.75 | peg3_907 or peg3_906 | -
S-Adenosyl-L-methionine:zymosterol C-methyltransferase | S-Adenosyl-L-methionine + Zymosterol ⇌ H+ + S-Adenosyl-homocysteine + Fecosterol | cytosol | 2.1.1.41 | peg3_275 or peg3_757 | -
S Adenosyl L methionine unsaturated phospholipid methyltransferase methenylating | S-Adenosyl-L-methionine + Phospholipid olefinic fatty acid ⇌ H+ + S-Adenosyl-homocysteine + Phospholipid methylene fatty acid | cytosol | 2.1.1.16 | peg3_1118 | -
S-adenosylmethione:2-demthylmenaquinone methyltransferase (menaquinone 7) | H+ + S-Adenosyl-homocysteine + Menaquinone 7 → S-Adenosyl-L-methionine + 2dmmq7 | cytosol | - | unknown gene | -
S-Adenosyl-L-methionine:8-amino-7-oxononanoate aminotransferase | S-Adenosyl-L-methionine + 8-Amino-7-oxononanoate ⇌ 7-8-Diaminononanoate + S-Adenosyl-4-methylthio-2-oxobutanoate | cytosol | 2.6.1.62 | peg3_1433 or peg3_1432 | -
7,8-Diaminononanoate:carbon-dioxide cyclo-ligase | ATP + CO2 + 7-8-Diaminononanoate → 3 H+ + ADP + Phosphate + Dethiobiotin | cytosol | 6.3.3.3 | peg3_1431 | -
S-adenosylmethione:2-demthylmenaquinole methyltransferase (menaquinone 8) | S-Adenosyl-L-methionine + 2-Demethylmenaquinol 8 → H+ + S-Adenosyl-homocysteine + Menaquinol 8 | cytosol | 2.1.1.163 | unknown gene | -
3-demethylubiquinone-9 3-o-methyltransferase | S-Adenosyl-L-methionine + 2-Octaprenyl-3-methyl-5-hydroxy-6-methoxy-1,4-benzoquinone → H+ + Ubiquinone-8 + S-Adenosyl-homocysteine | cytosol | 2.1.1.64 | unknown gene | -
S-Adenosyl-L-methionine:uroporphyrin-III C-methyltransferase | 2 S-Adenosyl-L-methionine + UroporphyrinogenIII → H+ + 2 S-Adenosyl-homocysteine + Precorrin 2 | cytosol | 2.1.1.107 | unknown gene | -
S-Adenosyl-L-methionine:uroporphyrin-III C-methyltransferase | NAD + Precorrin 2 → 2 H+ + NADH + Sirohydrochlorin | cytosol | 1.3.1.76 | unknown gene | -
S-Adenosyl-L-methionine:uroporphyrin-III C-methyltransferase | Fe2+ + Sirohydrochlorin → 2 H+ + Siroheme | cytosol | 4.99.1.4 | unknown gene | -
rxn03397_c0 | S-Adenosyl-L-methionine + 2-Octaprenyl-6-methoxy-1,4-benzoquinone → H+ + S-Adenosyl-homocysteine + 2-Octaprenyl-3-methyl-6-methoxy-1,4-benzoquinone | cytosol | 2.1.1.201 | unknown gene | -
2 Octaprenyl 3 methyl 6 methoxy 1 4 benzoquinone NADPH2 oxygen oxidoreductase | H+ + NADPH + O2 + 2-Octaprenyl-3-methyl-6-methoxy-1,4-benzoquinone → H2O + NADP + 2-Octaprenyl-3-methyl-5-hydroxy-6-methoxy-1,4-benzoquinone | cytosol | 1.14.13.- | unknown gene | -
S adenosyl L methionine 3 all trans octaprenylbenzene 1 2 diol 2 O methyltransferase | S-Adenosyl-L-methionine + 2-Octaprenyl-6-hydroxyphenol → H+ + S-Adenosyl-homocysteine + 2-Octaprenyl-6-methoxyphenol | cytosol | 2.1.1.222 | unknown gene | -
2-octaprenyl-6-methoxyphenol hydroxylase | O2 + 2-Octaprenyl-6-methoxyphenol → H2O + 2-Octaprenyl-6-methoxy-1,4-benzoquinone | cytosol | - | unknown gene | -
1 4 dihydroxy 2 naphthoate octaprenyltransferase | PPi + H+ + NADH + CO2 + 2dmmq7 → NAD + all-trans-Heptaprenyl diphosphate + 1-4-Dihydroxy-2-naphthoate | cytosol | - | unknown gene | -
1,4-dihydroxy-2-naphthoate octaprenyltransferase | Farnesylfarnesylgeraniol + 1-4-Dihydroxy-2-naphthoate → PPi + CO2 + 2-Demethylmenaquinol 8 | cytosol | 2.5.1.74 | unknown gene | -
quinone reductase | H+ + NADH + 2-Demethylmenaquinone 8 ⇌ NAD + 2-Demethylmenaquinol 8 | cytosol | 1.6.5.2, 1.6.5.3 | peg3_269 | -
rxn12008 | Isopentenyldiphosphate + all-trans-Heptaprenyl diphosphate → PPi + H+ + Farnesylfarnesylgeraniol | cytosol | 2.5.1.- | peg3_446 | -
all trans octaprenyl diphosphate 4 hydroxybenzoate 3 octaprenyltransferase | Farnesylfarnesylgeraniol + 4-Hydroxybenzoate → PPi + H+ + 3-Octaprenyl-4-hydroxybenzoate | cytosol | 2.5.1.-, 2.5.1.39 | unknown gene | -
3 octaprenyl 4 hydroxybenzoate carboxy lyase | H+ + 3-Octaprenyl-4-hydroxybenzoate → CO2 + 2-Octaprenylphenol | cytosol | 4.1.1.- | unknown gene | -
2-octaprenylphenol hydroxylase | O2 + 2 2-Octaprenylphenol → 2 2-Octaprenyl-6-hydroxyphenol | cytosol | - | unknown gene | -
aminopeptidase | H2O + Gly-Met ⇌ Glycine + L-Methionine | cytosol | 3.4.13.18 | peg3_256 or peg3_78 | -
aminopeptidase | H2O + gly-asp-L ⇌ Glycine + L-Aspartate | cytosol | 3.4.13.18 | peg3_256 or peg3_78 | -
Gly-Phe aminopeptidase | H2O + Gly-Phe ⇌ Glycine + L-Phenylalanine | cytosol | 3.4.11.2 | peg3_256 or peg3_78 | -
Gly-Try aminopeptidase | H2O + Gly-Tyr ⇌ Glycine + L-Tyrosine | cytosol | 3.4.11.2 | peg3_256 or peg3_78 | -
Gly-Cys aminopeptidase | H2O + Gly-Cys ⇌ L-Cysteine + Glycine | cytosol | 3.4.11.2 | peg3_256 or peg3_78 | -
glycine synthase | NAD + Glycine + Tetrahydrofolate ⇌ NADH + CO2 + NH3 + 5-10-Methylenetetrahydrofolate | cytosol | 1.4.4.2, 1.8.1.4, 2.1.2.10 | peg3_970 | -
5-methyltetrahydrofolate:NADP+ oxidoreductase | NADP + 5-Methyltetrahydrofolate ⇌ H+ + NADPH + 5-10-Methylenetetrahydrofolate | cytosol | 1.5.1.20 | peg3_1382 | -
5,10-methylenetetrahydrofolate:NADP+ oxidoreductase | NADP + 5-10-Methylenetetrahydrofolate ⇌ NADPH + 5-10-Methenyltetrahydrofolate | cytosol | 1.5.1.5 | peg3_755 and peg3_755 | -
5,10-Methenyltetrahydrofolate 5-hydrolase(decyclizing) | H2O + 5-10-Methenyltetrahydrofolate ⇌ H+ + 10-Formyltetrahydrofolate | cytosol | 3.5.4.9 | peg3_996 or (peg3_755 and peg3_755) | -
Formate:tetrahydrofolate ligase (ADP-forming) | ATP + Tetrahydrofolate + Formate ⇌ ADP + Phosphate + 10-Formyltetrahydrofolate | cytosol | 6.3.4.3 | peg3_996 | -
10 Formyltetrahydrofolate 5 phosphoribosylglycinamide formyltransferase | 10-Formyltetrahydrofolate + GAR ⇌ H+ + Tetrahydrofolate + N-Formyl-GAR | cytosol | 2.1.2.2 | peg3_970 or peg3_970 | -
5 10 Methylenetetrahydrofolate 3 methyl 2 oxobutanoate hydroxymethyltransferase | H2O + 3-Methyl-2-oxobutanoate + 5-10-Methylenetetrahydrofolate ⇌ Tetrahydrofolate + 2-Dehydropantoate | cytosol | 2.1.2.11 | peg3_969 | -
Pantoate NADP 2 oxidoreductase | NADP + Pantoate ⇌ H+ + NADPH + 2-Dehydropantoate | cytosol | 1.1.1.169 | peg3_1079 or peg3_297 or peg3_1479 or peg3_1479 or peg3_297 | -
5 Phosphoribosylformylglycinamide L glutamine amido ligase ADP forming | H2O + ATP + L-Glutamine + N-Formyl-GAR → H+ + ADP + L-Glutamate + Phosphate + 5'-Phosphoribosylformylglycinamidine | cytosol | 6.3.5.3 | peg3_973 and peg3_975 and peg3_974 | -
S Aminomethyldihydrolipoylprotein 6S tetrahydrofolate aminomethyltransferase ammonia forming | H2O + 5-10-Methenyltetrahydrofolate ⇌ H+ + 5-Formyltetrahydrofolate | cytosol | 2.1.2.10 | peg3_970 | -
5-Formyltetrahydrofolate cyclo-ligase (ADP-forming) | ATP + 5-Formyltetrahydrofolate → ADP + Phosphate + 5-10-Methenyltetrahydrofolate | cytosol | 6.3.3.2 | peg3_908 | -
5,10-Methylenetetrahydrofolate:dUMP C-methyltransferase | 5-10-Methylenetetrahydrofolate + dUMP → dTMP + Dihydrofolate | cytosol | 2.1.1.45 | peg3_275 or peg3_757 | -
ATP:thymidine 5'-phosphotransferase | ATP + Thymidine ⇌ H+ + ADP + dTMP | cytosol | 2.7.1.21 | peg3_1370 | -
Gly-Leu aminopeptidase | H2O + Gly-Leu ⇌ Glycine + L-Leucine | cytosol | 3.4.11.2 | peg3_256 or peg3_78 | -
L cysteinylglycine dipeptidase | H2O + Cys-Gly ⇌ L-Cysteine + Glycine | cytosol | 3.4.11.1, 3.4.11.2, 3.4.11.23 | peg3_256 or peg3_78 | -
5-Phospho-D-ribosylamine:glycine ligase (ADP-forming) | ATP + Glycine + 5-Phosphoribosylamine → H+ + ADP + Phosphate + GAR | cytosol | 6.3.4.13 | peg3_997 | -
L serine hydro lyase adding hydrogen sulfide L cysteine forming | H+ + L-Serine + H2S ⇌ H2O + L-Cysteine | cytosol | 4.2.1.22 | peg3_39 | -
Branched chain amino acid:H+ symporter (Leucine) | H+ [extracellular space] + L-Leucine [extracellular space] ⇌ H+ [cytosol] + L-Leucine [cytosol] | several | - | peg3_260 | -
(2S)-alpha-Leucine 2,3-aminomutase | L-Leucine ⇌ L-beta-Leucine | cytosol | 5.4.3.7 | peg3_947 | -
ATP:L-aspartate 4-phosphotransferase | ATP + L-Aspartate ⇌ ADP + 4-Phospho-L-aspartate | cytosol | 2.7.2.4 | peg3_913 or peg3_1136 or peg3_1135 | -
L-Aspartate-4-semialdehyde:NADP+ oxidoreductase (phosphorylating) | H+ + NADPH + 4-Phospho-L-aspartate → Phosphate + NADP + L-Aspartate4-semialdehyde | cytosol | 1.2.1.11 | peg3_1273 or peg3_1273 | -
L-Homoserine:NADP+ oxidoreductase | NADP + L-Homoserine ⇌ H+ + NADPH + L-Aspartate4-semialdehyde | cytosol | 1.1.1.3 | peg3_911 or peg3_911 | -
1 5 Phosphoribosyl 5 amino 4 carboxyimidazole L aspartate ligase ADP forming | ATP + L-Aspartate + 5'-Phosphoribosyl-4-carboxy-5-aminoimidazole → H+ + ADP + Phosphate + SAICAR | cytosol | 6.3.2.6 | peg3_976 or peg3_971 | -
L arogenate 2 oxoglutarate aminotransferase | Oxaloacetate + Pretyrosine ⇌ L-Aspartate + Prephenate | cytosol | 2.6.1.57, 2.6.1.78 | peg3_221 | -
aminopeptidase | H2O + ala-L-asp-L ⇌ L-Aspartate + L-Alanine | cytosol | 3.4.13.18 | peg3_256 or peg3_78 | -
methionyl aminopeptidase | H2O + ala-L-Thr-L ⇌ L-Alanine + L-Threonine | cytosol | - | peg3_256 or peg3_78 | -
aminopeptidase | H2O + Ala-Gln ⇌ L-Alanine + L-Glutamine | cytosol | 3.4.13.18 | peg3_256 or peg3_78 | -
UDP-N-acetylmuramate:L-alanine ligase (ADP-forming) | ATP + L-Alanine + UDP-MurNAc → H+ + ADP + Phosphate + UDP-N-acetylmuramoyl-L-alanine | cytosol | 6.3.2.8 | peg3_988 | -
alanine racemase | L-Alanine ⇌ D-Alanine | cytosol | 5.1.1.1 | peg3_793 or peg3_794 or peg3_1399 or peg3_795 or peg3_1274 | -
myristoyl-lipoteichoic acid synthesis (n=24), unlinked, D-alanine substituted | 24 ATP + 24 D-Alanine + Myristoyllipoteichoic acid (n=24), linked, unsubstituted → 24 PPi + 50 H+ + 24 AMP + Myristoyllipoteichoic acid (n=24), linked, D-alanine substituted | cytosol | - | peg3_1401 | -
isopentadecanoyl-lipoteichoic acid synthesis (n=24), unlinked, D-alanine substituted | 24 ATP + Isopentadecanoyllipoteichoic acid (n=24), linked, unsubstituted + 24 D-Alanine → 24 PPi + 48 H+ + 24 AMP + Isopentadecanoyllipoteichoic acid (n=24), linked, D-alanine substituted | cytosol | - | peg3_1401 | -
isotetradecanoyl-lipoteichoic acid synthesis (n=24), unlinked, D-alanine substituted | 24 ATP + 24 D-Alanine + Isotetradecanoyllipoteichoic acid (n=24), linked, unsubstituted → 24 PPi + 48 H+ + 24 AMP + Isotetradecanoyllipoteichoic acid (n=24), linked, D-alanine substituted | cytosol | - | peg3_1401 | -
isohexadecanoyl-lipoteichoic acid synthesis (n=24), unlinked, D-alanine substituted | 24 ATP + 24 D-Alanine + Isohexadecanoyllipoteichoic acid (n=24), linked, unsubstituted → 24 PPi + 48 H+ + 24 AMP + Isohexadecanoyllipoteichoic acid (n=24), linked, D-alanine substituted | cytosol | - | peg3_1401 | -
D-AlanineD-Alanine ligase (ADP-forming) | ATP + 2 D-Alanine → H+ + ADP + Phosphate + Ala-Ala | cytosol | 6.3.2.4 | unknown gene | -
aminopeptidase | H2O + Ala-His ⇌ L-Alanine + L-Histidine | cytosol | 3.4.13.18 | peg3_256 or peg3_78 | -
methionyl aminopeptidase | H+ + H2O + met-L-ala-L ⇌ L-Alanine + L-Methionine | cytosol | - | peg3_256 or peg3_78 | -
L-Histidinol:NAD+ oxidoreductase | H2O + 2 NAD + L-Histidinol ⇌ 3 H+ + 2 NADH + L-Histidine | cytosol | 1.1.1.23 | peg3_376 | -
UTP L glutamine amido ligase ADP forming | H2O + ATP + UTP + L-Glutamine → 2 H+ + ADP + L-Glutamate + Phosphate + CTP | cytosol | 6.3.4.2 | peg3_686 or peg3_279 | -
isohexadecanoyl-phosphatidate cytidylyltransferase | CTP + 1,2-diisohexadecanoyl-sn-glycerol 3-phosphate ⇌ PPi + H+ + CDP-1,2-diisohexadecanoylglycerol | cytosol | 2.7.7.41 | peg3_1012 | -
2 Deoxyuridine 5 triphosphate oxydized thioredoxin 2 oxidoreductase | CTP + trdrd → H2O + dCTP + trdox | cytosol | 1.17.4.2 | peg3_360 | -
ATP dCDP phosphotransferase | ATP + dCDP ⇌ ADP + dCTP | cytosol | 2.7.4.6 | peg3_412 | -
dCTP aminohydrolase (dUMP-forming) | 2 H2O + dCTP ⇌ PPi + H+ + NH3 + dUMP | cytosol | 3.5.4.30 | peg3_771 | -
ATP:deoxyuridine 5'-phosphotransferase | ATP + Deoxyuridine ⇌ H+ + ADP + dUMP | cytosol | 2.7.1.21 | peg3_1370 | -
ATP dUMP phosphotransferase | H+ + ATP + dUMP ⇌ ADP + dUDP | cytosol | 2.7.4.4, 2.7.4.9 | peg3_1307 or peg3_1190 | -
ATP dUDP phosphotransferase | ATP + dUDP ⇌ ADP + dUTP | cytosol | 2.7.4.6 | peg3_412 | -
peptide-methionine:thioredoxin-disulfide S-oxidoreductase | H2O + trdox + Peptide-L-methionine ⇌ trdrd + Peptide-L-methionine (R)-S-oxide | cytosol | 1.8.4.12 | peg3_342 | -
2 Deoxyguanosine 5 triphosphate oxydized thioredoxin 2 oxidoreductase | trdrd + GTP → H2O + trdox + dGTP | cytosol | 1.17.4.2 | peg3_360 | -
ATP dGDP phosphotransferase | ATP + dGDP ⇌ ADP + dGTP | cytosol | 2.7.4.6 | peg3_412 | -
2 Deoxyadenosine 5 diphosphate oxidized thioredoxin 2 oxidoreductase | ADP + trdrd → H2O + trdox + dADP | cytosol | 1.17.4.1 | peg3_1483 and peg3_1482 and peg3_1481 | -
2 Deoxyuridine 5 triphosphate oxydized thioredoxin 2 oxidoreductase | UTP + trdrd → H2O + trdox + dUTP | cytosol | 1.17.4.2 | peg3_360 | -
2 Deoxyguanosine 5 diphosphate oxidized thioredoxin 2 oxidoreductase | trdrd + GDP → H2O + trdox + dGDP | cytosol | 1.17.4.1 | peg3_1481 and peg3_1483 and peg3_1482 | -
ATP:(d)GMP phosphotransferase | H+ + ATP + dGMP ⇌ ADP + dGDP | cytosol | 2.7.4.12, 2.7.4.8 | peg3_1307 or peg3_1190 or peg3_1307 or peg3_1190 | -
2'-Deoxycytidine diphosphate:oxidized-thioredoxin 2'-oxidoreductase | CDP_c + trdrd → H2O + dCDP + trdox | cytosol | 1.17.4.1 | peg3_1481 and peg3_1482 and peg3_1483 | -
ATP dCMP phosphotransferase | H+ + ATP + dCMP ⇌ ADP + dCDP | cytosol | 2.7.4.14, 2.7.4.25 | peg3_46 | -
hydrogen peroxide reductase (thioredoxin) | trdrd + H2O2 → 2 H2O + trdox | cytosol | 1.11.1.- | peg3_327 | -
2 Deoxyadenosine 5 triphosphate oxydized thioredoxin 2 oxidoreductase | ATP + trdrd → H2O + trdox + dATP | cytosol | 1.17.4.2 | peg3_360 | -
2 Deoxyuridine 5 diphosphate oxidized thioredoxin 2 oxidoreductase | UDP + trdrd → H2O + trdox + dUDP | cytosol | 1.17.4.1 | peg3_1483 and peg3_1482 and peg3_1481 | -
CDP-diacylglycerol synthetase (n-C14:1) | CTP + 1,2-ditetradec-7-enoyl-sn-glycerol 3-phosphate ⇌ PPi + H+ + CDP-1,2-ditetradec-7-enoylglycerol | cytosol | 2.7.7.41 | peg3_1012 | -
CTP:ethanolamine-phosphate cytidylyltransferase | CTP + Ciliatine ⇌ PPi + H+ + CMPciliatine | cytosol | 2.7.7.14 | peg3_1332 | -
CTP:D-Tagatose 6-phosphate 1-phosphotransferase | CTP + D-Tagatose 6-phosphate ⇌ H+ + CDP_c + D-Tagatose 1,6-biphosphate | cytosol | 2.7.1.11 | peg3_585 or peg3_1443 | -
ATP:CMP phosphotransferase | H+ + ATP + CMP ⇌ ADP + CDP_c | cytosol | 2.7.4.14, 2.7.4.25 | peg3_46 | -
ATP CDP phosphotransferase | ATP + CDP_c ⇌ ADP + CTP | cytosol | 2.7.4.6 | peg3_412 | -
isotetradecanoyl-phosphatidate cytidylyltransferase | CTP + 1,2-diisotetradecanoyl-sn-glycerol 3-phosphate ⇌ PPi + H+ + CDP-1,2-diisotetradecanoylglycerol | cytosol | 2.7.7.41 | peg3_1012 | -
CTP:ethanolamine-phosphate cytidylyltransferase | CTP + Phosphoethanolamine ⇌ PPi + CDPethanolamine | cytosol | 2.7.7.14 | peg3_1332 | -
rxn07261 | 2 H+ + CMP + Plasmenylethanolamine ⇌ CDPethanolamine + 1-Alkenyl-2-acylglycerol | cytosol | 2.7.8.1 | peg3_317 | -
CDPethanolamine 1 alkyl 2 acylglycerol ethanolaminephosphotransferase | CDPethanolamine + 1-Alkyl-2-acylglycerol ⇌ 2 H+ + CMP + 1-Alkyl-2-acylglycerophosphoethanolamine | cytosol | 2.7.8.1 | peg3_317 | -
CDP-diacylglycerol synthetase (n-C12:0) | CTP + 1,2-didodecanoyl-sn-glycerol 3-phosphate ⇌ PPi + H+ + CDP-1,2-didodecanoylglycerol | cytosol | 2.7.7.41 | peg3_1012 | -
CDP-diacylglycerol synthetase (n-C16:1) | CTP + 1,2-dihexadec-9-enoyl-sn-glycerol 3-phosphate ⇌ PPi + H+ + CDP-1,2-dihexadec-9-enoylglycerol | cytosol | 2.7.7.41 | peg3_1012 | -
UTP:ammonia ligase(ADP-forming) | ATP + UTP + NH3 ⇌ 2 H+ + ADP + Phosphate + CTP | cytosol | 6.3.4.2 | peg3_686 or peg3_279 | -
CTP:3-deoxy-D-manno-octulosonate cytidylyltransferase | CTP + KDO → PPi + H+ + CMP-KDO | cytosol | 2.7.7.38 | peg3_1012 | -
CDP-diacylglycerol synthetase (n-C18:1) | CTP + 1,2-dioctadec-11-enoyl-sn-glycerol 3-phosphate ⇌ PPi + H+ + CDP-1,2-dioctadec-11-enoylglycerol | cytosol | 2.7.7.41 | peg3_1012 | -
CDP-diacylglycerol synthetase (n-C16:0) | CTP + 1,2-dihexadecanoyl-sn-glycerol 3-phosphate ⇌ PPi + H+ + CDP-1,2-dihexadecanoylglycerol | cytosol | 2.7.7.41 | peg3_1012 | -
isopentadecanoyl-phosphatidate cytidylyltransferase | CTP + 1,2-diisopentadecanoyl-sn-glycerol 3-phosphate ⇌ PPi + H+ + CDP-1,2-diisopentadecanoylglycerol | cytosol | 2.7.7.41 | peg3_1012 | -
CDP-diacylglycerol synthetase (n-C14:0) | CTP + 1,2-ditetradecanoyl-sn-glycerol 3-phosphate ⇌ PPi + H+ + CDP-1,2-ditetradecanoylglycerol | cytosol | 2.7.7.41 | peg3_1012 | -
UTP:D-Tagatose 6-phosphate 1-phosphotransferase | UTP + D-Tagatose 6-phosphate ⇌ H+ + UDP + D-Tagatose 1,6-biphosphate | cytosol | 2.7.1.11 | peg3_1443 or peg3_585 | -
ATP:D-tagatose-6-phosphate 1-phosphotransferase | ATP + D-Tagatose 6-phosphate ⇌ H+ + ADP + D-Tagatose 1,6-biphosphate | cytosol | 2.7.1.11, 2.7.1.144, 2.7.1.56 | peg3_585 or peg3_1443 or peg3_67 or peg3_747 | -
ITP:D-Tagatose 6-phosphate 1-phosphotransferase | ITP + D-Tagatose 6-phosphate ⇌ H+ + IDP + D-Tagatose 1,6-biphosphate | cytosol | 2.7.1.11 | peg3_1443 or peg3_585 | -
ITP:cytidine 5'-phosphotransferase | ITP + Cytidine ⇌ H+ + CMP + IDP | cytosol | 2.7.1.48 | peg3_46 | -
ATP IDP phosphotransferase | ATP + IDP ⇌ ADP + ITP | cytosol | 2.7.4.6 | peg3_412 | -
ITP oxaloacetate carboxy lyase adding ITP phosphoenolpyruvate forming | ITP + Oxaloacetate → IDP + CO2 + Phosphoenolpyruvate | cytosol | 4.1.1.32 | peg3_560 | -
phosphate oxaloacetate carboxy lyase adding phosphatephosphoenolpyruvate forming | H+ + Phosphate + Oxaloacetate ⇌ H2O + CO2 + Phosphoenolpyruvate | cytosol | 4.1.1.31 | peg3_468 | -
2 phospho D glycerate hydro lyase phosphoenolpyruvate forming | 2-Phospho-D-glycerate ⇌ H2O + Phosphoenolpyruvate | cytosol | 4.2.1.11 | peg3_1498 or peg3_944 | -
Phosphoenolpyruvate UDP N acetyl D glucosamine 1 carboxyvinyl transferase | UDP-N-acetylglucosamine + Phosphoenolpyruvate ⇌ Phosphate + UDP-N-acetylglucosamine enolpyruvate | cytosol | 2.5.1.7 | peg3_765 | -
UDP-N-acetylmuramate:NADP+ oxidoreductase | NADP + UDP-MurNAc ⇌ H+ + NADPH + UDP-N-acetylglucosamine enolpyruvate | cytosol | 1.1.1.158, 1.3.1.98 | peg3_411 | -
Phosphoenolpyruvate 3 phosphoshikimate 5 O 1 carboxyvinyl transferase | Phosphoenolpyruvate + 3-phosphoshikimate ⇌ Phosphate + 5-O--1-Carboxyvinyl-3-phosphoshikimate | cytosol | 2.5.1.19 | peg3_507 | -
5 O 1 Carboxyvinyl 3 phosphoshikimate phosphate lyase chorismate forming | 5-O--1-Carboxyvinyl-3-phosphoshikimate → Phosphate + Chorismate | cytosol | 4.2.3.5 | peg3_508 | -
chorismate pyruvate lyase amino accepting anthranilate forming | NH3 + Chorismate → H+ + H2O + Pyruvate + Anthranilate | cytosol | 4.1.3.27 | (peg3_515 or peg3_1571) and peg3_514 | -
N 5 Phospho D ribosylanthranilate pyrophosphate phosphoribosyl transferase | PRPP + Anthranilate → PPi + H+ + N-5-phosphoribosyl-anthranilate | cytosol | 2.4.2.18 | peg3_519 | -
N-(5-Phospho-beta-D-ribosyl)anthranilate ketol-isomerase | N-5-phosphoribosyl-anthranilate ⇌ 1-(2-carboxyphenylamino)-1-deoxyribulose 5-phosphate | cytosol | 5.3.1.24 | peg3_517 | -
1 2 Carboxyphenylamino 1 deoxy D ribulose 5 phosphate carboxy lyasecyclizing | H+ + 1-(2-carboxyphenylamino)-1-deoxyribulose 5-phosphate → H2O + CO2 + Indoleglycerol phosphate | cytosol | 4.1.1.48 | peg3_518 | -
L serine hydro lyase adding 1 C indol 3 ylglycerol 3 phosphate L tryptophan and glyceraldehyde 3 phosphate forming | L-Serine + Indoleglycerol phosphate → H2O + Glyceraldehyde3-phosphate + L-Tryptophan | cytosol | 4.2.1.20 | peg3_516 and (peg3_520 or peg3_521) | -
Chorismate hydroxymutase | Chorismate ⇌ Isochorismate | cytosol | 5.4.4.2, 5.4.99.6 | peg3_947 or peg3_947 or peg3_947 | -
2 succinyl 5 enolpyruvyl 6 hydroxy 3 cyclohexene 1 carboxylate synthase | H+ + 2-Oxoglutarate + Isochorismate → CO2 + 2-Succinyl-5-enolpyruvyl-6-hydroxy-3-cyclohexene-1-carboxylate | cytosol | 2.2.1.9 | peg3_946 | -
2-succinyl-6-hydroxy-2,4-cyclohexadiene-1-carboxylate synthase | 2-Succinyl-5-enolpyruvyl-6-hydroxy-3-cyclohexene-1-carboxylate → Pyruvate + SHCHC | cytosol | 4.2.99.20 | peg3_945 | -
1R 6R 6 hydroxy 2 succinylcyclohexa 2 4 diene 1 carboxylate hydrolyase 2 succinylbenzoate forming | SHCHC → H2O + Succinylbenzoate | cytosol | 4.2.1.113 | peg3_944 | -
O-Succinylbenzoate:CoA ligase (AMP-forming) | CoA + ATP + Succinylbenzoate → PPi + H+ + AMP + Succinylbenzoyl-CoA | cytosol | 6.2.1.26 | peg3_1117 | -
O-Succinylbenzoyl-CoA 1,4-dihydroxy-2-naphthoate-lyase | Succinylbenzoyl-CoA → CoA + 1-4-Dihydroxy-2-naphthoate | cytosol | 4.1.3.36 | peg3_1575 | -
chorismate pyruvate-lyase (4-hydroxybenzoate-forming) | Chorismate → Pyruvate + 4-Hydroxybenzoate | cytosol | 4.1.3.40 | unknown gene | -
hydrogen carbonate L glutamine amido ligase ADP forming carbamate phosphorylating | H2O + 2 ATP + H2CO3 + L-Glutamine → 2 H+ + 2 ADP + L-Glutamate + Phosphate + Carbamoylphosphate | cytosol | 6.3.5.5 | peg3_215 and (peg3_553 or peg3_214) | -
Carbon dioxide ammonia ligase ADP forming carbamate phosphorylating | H2O + 2 ATP + CO2 + NH3 ⇌ 3 H+ + 2 ADP + Phosphate + Carbamoylphosphate | cytosol | 6.3.4.16, 6.3.4.16- | peg3_686 | -
carbamoyl-phosphate:N2-acetyl-L-ornithine carbamoyltransferase | N-Acetylornithine + Carbamoylphosphate → H+ + Phosphate + N-Acetyl-L-citrulline | cytosol | 2.1.3.9 | peg3_512 | -
L threonine ammonia lyase 2 oxobutanoate forming | L-Threonine → NH3 + 2-Oxobutyrate | cytosol | 4.3.1.19 | peg3_1290 | -
2R 3S 3 methylmalate NAD oxidoreductase | NADH + CO2 + 2-Oxobutyrate ⇌ NAD + D-erythro-3-Methylmalate | cytosol | 1.1.1.85 | peg3_1287 or peg3_1102 or peg3_1288 | -
methyloxaloacetate carboxy lyase 2 oxobutanoate forming | CO2 + 2-Oxobutyrate ⇌ H+ + Methyloxaloacetate | cytosol | 4.1.1.3 | peg3_230 | -
2-Hydroxybutyrate:NAD+ oxidoreductase | NAD + 2-Hydroxybutyrate ⇌ H+ + NADH + 2-Oxobutyrate | cytosol | 1.1.1.27 | peg3_1151 | -
Prephenate:NAD+ oxidoreductase(decarboxylating) | NAD + Prephenate → NADH + CO2 + p-hydroxyphenylpyruvate | cytosol | 1.3.1.12 | peg3_506 | -
Prephenate:NADP+ oxidoreductase(decarboxylating) | NADP + Prephenate → CO2 + NADPH + p-hydroxyphenylpyruvate | cytosol | 1.3.1.13 | peg3_506 | -
Cystathionine L-homocysteine-lyase (deaminating) | H2O + Cystathionine → Homocysteine + NH3 + Pyruvate | cytosol | 4.4.1.8 | peg3_19 or peg3_1391 | -
D glucosamine 6 phosphate aminohydrolase ketol isomerizing | H2O + D-Glucosamine phosphate → D-fructose-6-phosphate + NH3 | cytosol | 3.5.99.6 | peg3_850 | -
D-Glucosamine 1-phosphate 1,6-phosphomutase | D-Glucosamine1-phosphate ⇌ D-Glucosamine phosphate | cytosol | 5.4.2.10 | peg3_406 | -
beta-Alanyl-N(pai)-methyl-L-histidine hydrolase | H2O + Anserine ⇌ beta-Alanine + 1-Methylhistidine | cytosol | 3.4.13.20, 3.4.13.5 | peg3_661 | -
Acetyl-CoA:D-glucosamine-1-phosphate N-acetyltransferase | Acetyl-CoA + D-Glucosamine1-phosphate → H+ + CoA + N-Acetyl-D-glucosamine1-phosphate | cytosol | 2.3.1.157 | peg3_451 and peg3_451 | -
UTP:N-acetyl-alpha-D-glucosamine-1-phosphate uridylyltransferase | UTP + N-Acetyl-D-glucosamine1-phosphate ⇌ PPi + UDP-N-acetylglucosamine | cytosol | 2.7.7.23 | peg3_451 and peg3_451 | -
UDP-N-acetyl-D-glucosamine 4-epimerase | UDP-N-acetylglucosamine ⇌ UDP-N-acetyl-D-galactosamine | cytosol | 5.1.3.2, 5.1.3.7 | peg3_1451 | -
TECA4S | H2O + 30 UDP-glucose + 30 UDP-N-acetyl-D-galactosamine → 30 H+ + 30 UDP + 30 UMP + tcam | cytosol | - | unknown gene | -
UDP-N-acetyl-D-glucosamine 2-epimerase | UDP-N-acetylglucosamine → UDP-N-acetyl-D-mannosamine | cytosol | 5.1.3.14 | unknown gene | -
acetyl CoA oxaloacetate C acetyltransferase thioester hydrolysing | H2O + Acetyl-CoA + Oxaloacetate → H+ + CoA + Citrate | cytosol | 2.3.3.1, 2.3.3.16, 2.3.3.3 | peg3_1101 | -
Acetyl-CoA:acetyl-CoA C-acetyltransferase | 2 Acetyl-CoA → CoA + Acetoacetyl-CoA | cytosol | 2.3.1.9 | unknown gene | -
Ethanol:NAD+ oxidoreductase | NAD + Ethanol ⇌ H+ + NADH + Acetaldehyde | cytosol | 1.1.1.1, 1.1.1.71 | peg3_1625 or peg3_1252 or peg3_1625 or peg3_1252 | -
anteisoheptadecanoyl-CDPdiacylglycerol-serine O-phosphatidyltransferase | L-Serine + CDP-1,2-dianteisoheptadecanoylglycerol → 2 H+ + CMP + Dianteisoheptadecanoylphosphatidylserine | cytosol | 2.7.8.8 | unknown gene | -
anteisoheptadecanoyl-phosphatidylserine decarboxylase | 2 H+ + Dianteisoheptadecanoylphosphatidylserine → CO2 + Dianteisoheptadecanoylphosphatidylethanolamine | cytosol | 4.1.1.65 | unknown gene | -
4-methyl-3-oxo-pentanoyl-ACP:NADP+ oxidoreductase | H+ + NADPH + 4-methyl-3-oxo-pentanoyl-ACP ⇌ NADP + 4-methyl-3-hydroxy-pentanoyl-ACP | cytosol | 1.1.1.0 | peg3_1422 | -
4-methyl-3-oxo-hexanoyl-ACP:NADP+ oxidoreductase | H+ + NADPH + 4-methyl-3-oxo-hexanoyl-ACP ⇌ NADP + 4-methyl-3-hydroxy-hexanoyl-ACP | cytosol | 1.1.1.0 | peg3_1422 | -
4-methyl-3-hydroxy-hexanoyl-ACP hydro-lyase | 4-methyl-3-hydroxy-hexanoyl-ACP → H2O + 4-methyl-trans-hex-2-enoyl-ACP | cytosol | 4.2.1.0 | unknown gene | -
4-methyl-trans-hex-2-enoyl-ACP:NADP+ oxidoreductase (A-specific) | H+ + NADPH + 4-methyl-trans-hex-2-enoyl-ACP → NADP + 4-methyl-hexanoyl-ACP | cytosol | 1.3.1.0 | unknown gene | -
5-methyl-3-oxo-hexanoyl-ACP:NADP+ oxidoreductase | H+ + NADPH + 5-methyl-3-oxo-hexanoyl-ACP ⇌ NADP + 5-methyl-3-hydroxy-hexanoyl-ACP | cytosol | 1.1.1.0 | peg3_1422 | -
5-methyl-3-hydroxy-hexanoyl-ACP hydro-lyase | 5-methyl-3-hydroxy-hexanoyl-ACP → H2O + 5-methyl-trans-hex-2-enoyl-ACP | cytosol | 4.2.1.0 | unknown gene | -
5-methyl-trans-hex-2-enoyl-ACP:NADP+ oxidoreductase (A-specific) | H+ + NADPH + 5-methyl-trans-hex-2-enoyl-ACP → NADP + 5-methyl-hexanoyl-ACP | cytosol | 1.3.1.0 | unknown gene | -
oxaloacetate carboxy lyase pyruvate forming | H+ + Oxaloacetate → CO2 + Pyruvate | cytosol | 1.1.1.38, 1.1.1.40, 4.1.1.112 | peg3_230 | -
2 oxoglutarate glyoxylate succinaldehydetransferase decarboxylating | CO2 + 2-Hydroxy-3-oxoadipate ⇌ H+ + 2-Oxoglutarate + Glyoxalate | cytosol | 2.2.1.5 | peg3_946 | -
6-Phospho-D-gluconate:NADP+ 2-oxidoreductase (decarboxylating) | NADP + 6-Phospho-D-gluconate → CO2 + NADPH + D-Ribulose5-phosphate | cytosol | 1.1.1.351, 1.1.1.44 | peg3_653 | -
ATP:D-Gluconate 6-phosphotransferase | ATP + GLCN ⇌ H+ + ADP + 6-Phospho-D-gluconate | cytosol | 2.7.1.12 | peg3_652 or peg3_652 | -
ATP:D-fructose 1-phosphotransferase | ATP + D-Fructose ⇌ H+ + ADP + D-fructose-1-phosphate | cytosol | 2.7.1.3 | peg3_1229 | -
D-erythro-1-(Imidazol-4-yl)glycerol 3-phosphate hydro-lyase | D-erythro-imidazol-glycerol-phosphate → H2O + imidazole acetol-phosphate | cytosol | 4.2.1.19 | peg3_375 or peg3_39 | -
Orotidine 5 phosphate diphosphate phospho alpha D ribosyl transferase | PRPP + Orotate → PPi + H+ + Orotidylic acid | cytosol | 2.4.2.10 | peg3_551 or peg3_972 | -

Subsystem: Cytosol 0